# DHCR24-DHCR7 complex

Organism: Homo sapiens
Source: CORUM
Cell line: human genes DHCR7 and DHCR24 expressed in CHO-7 cells
Purification: coimmunoprecipitation
Reference: PMID 25637936

The terminal enzymes of cholesterol synthesis, DHCR24 and DHCR7, interact physically and functionally. Overexpression of DHCR24 enhances DHCR7 activity, but only when a functional form of DHCR24 is used. DHCR7 is important for both cholesterol and vitamin D synthesis. A novel layer of regulation was identified, whereby its activity is controlled by DHCR24.

Subunits (2):
- DHCR24 (24-dehydrocholesterol reductase): Delta(24)-sterol reductase
- DHCR7 (7-dehydrocholesterol reductase): 7-dehydrocholesterol reductase

Functions: cholesterol biosynthetic process; regulation of vitamin D biosynthetic process
